2,3-Dihydroxy-p-cumate (cpd03987) in ModelSEED biochemistry

formula C10H11O4, charge -1, mass 195.0; SMILES CC(C)c1ccc(C(=O)[O-])c(O)c1O; InChIKey ZHDLAGPONFNQMZ-UHFFFAOYSA-M

Synonyms: 2,3-dihydroxy-4-(1-methylethyl)-benzoic acid; 2,3-dihydroxy-4-(1-methylethyl)benzoate; 2,3-dihydroxy-4-(propan-2-yl)benzoate; 2,3-dihydroxy-4-isopropylbenzoate; 4-isopropyl-o-pyrocatechuate; 4-isopropyl-o-pyrocatechuic acid

KEGG C06580; MetaCyc CPD-1006; ChEBI 36647

Formed in:
- NAD + cis-2,3-Dihydroxy-2,3-dihydro-p-cumate <=> NADH + H+ + 2,3-Dihydroxy-p-cumate (rxn03555, EC 1.3.1.58)
Consumed in:
- O2 + 2,3-Dihydroxy-p-cumate => H+ + 2-Hydroxy-3-carboxy-6-oxo-7-methylocta-2,4-dienoate (rxn03562, EC 1.13.11.-)